MNXR113047: beta-D-galactosyl-(1->4)-L-rhamnose:phosphate 1-alpha-D-galactosyltransferase

Reaction: alpha-D-galactose 1-phosphate (MNXM1364213) + L-rhamnopyranose (MNXM1364300) = beta-D-galactosyl-(1->4)-L-rhamnose (MNXM5070) + phosphate (MNXM9)
Mass and charge balanced.
Compounds:
- alpha-D-galactose 1-phosphate (MNXM1364213; chebi:58336), C6H11O9P, charge -2, SMILES O=P([O-])([O-])O[C@H]1O[C@H](CO)[C@H](O)[C@H](O)[C@H]1O
- L-rhamnopyranose (MNXM1364300; chebi:62346), C6H12O5, charge 0, SMILES C[C@@H]1OC(O)[C@H](O)[C@H](O)[C@H]1O
- beta-D-galactosyl-(1->4)-L-rhamnose (MNXM5070; metacycM:CPD-11607), C12H22O10, charge 0, SMILES C[C@@H]1O[C@@H](O)[C@H](O)[C@H](O)[C@H]1O[C@@H]1O[C@H](CO)[C@H](O)[C@H](O)[C@H]1O
- phosphate (MNXM9; chebi:43474), HO4P, charge -2, SMILES [H]OP(=O)([O-])[O-]
EC numbers: 2.4.1.247 (beta-D-galactosyl-(1->4)-L-rhamnose phosphorylase)

The same reaction in each source database:
- KEGG R09632 (beta-D-galactosyl-(1->4)-L-rhamnose:phosphate 1-alpha-D-galactosyltransferase): beta-D-Galactosyl-(1->4)-L-rhamnose + Orthophosphate <=> L-Rhamnose + alpha-D-Galactose 1-phosphate
- MetaCyc RXN-10755: beta-D-galactosyl-(1->4)-L-rhamnose + phosphate <=> L-rhamnopyranose + alpha-D-galactose 1-phosphate
- Rhea 26474: beta-D-galactosyl-(1->4)-L-rhamnose + phosphate = alpha-D-galactose 1-phosphate + L-rhamnopyranose
- ModelSEED rxn16474 (beta-D-galactosyl-(1->4)-L-rhamnose:phosphate 1-alpha-D-galactosyltransferase; D-galactosyl-beta1->4-L-rhamnose phosphorylase; GalRhaP; R09632; beta-D-galactosyl-(1->4)-L-rhamnose phosphorylase): Phosphate + beta-D-Galactosyl-(1->4)-L-rhamnose = D-Galactose 1-phosphate + L-Rhamnose
- ModelSEED rxn21102 (beta-D-galactosyl-(1->4)-L-rhamnose phosphorylase; D-galactosyl-beta1->4-L-rhamnose phosphorylase; GalRhaP; RXN-10755.c; beta-D-galactosyl-(1->4)-L-rhamnose:phosphate 1-alpha-D-galactosyltransferase): Phosphate + beta-D-Galactosyl-(1->4)-L-rhamnose = D-Galactose 1-phosphate + L-Rhamnose
